Organism: Homo sapiens
Source: CORUM
Cell line: HeLa cells
Purification: anti tag coimmunoprecipitation; cosedimentation through density gradient
Reference: PMID 10966108

Subunits (5):
- ACTL6A (actin like 6A): Actin-like protein 6A
- KAT5 (lysine acetyltransferase 5): Histone acetyltransferase KAT5
- RUVBL1 (RuvB like AAA ATPase 1): RuvB-like 1
- RUVBL2 (RuvB like AAA ATPase 2): RuvB-like 2
- TRRAP (transformation/transcription domain associated protein): Transformation/transcription domain-associated protein

Complex: TIP60 histone acetylase complex
The TIP60 histone acetylase complex plays a role in DNA repair and apoptosis. Additional unknown members of the TIP60 complex (p160, p150, p100, p70, p57, p40, p31, p29) have been isolated.
Synonyms: TIP60-HAT complex
Functions: DNA binding; DNA repair; apoptotic process
